Organism: Aspergillus bombycis NRRL 26010
Core enzymes: PKS-NRPS

Genes, in cluster order
- pdxG (ABOM_002888; OGM48164.1; 250 aa, +): short-chain dehydrogenase/reductase PdxG
- pdxI (ABOM_002889; OGM48163.1; 460 aa, +): pericyclase PdxI
- orf13 (ABOM_002890; OGM48091.1; 437 aa, -): FAD-linked oxidoreductase Orf13
- orf12 (ABOM_002891; OGM48092.1; 476 aa, +): major facilitator superfamily transporter Orf12
- pdxF (ABOM_002892; OGM48078.1; 485 aa, -): cytochrome P450 monooxygenase PdxF
- orf10/11 (ABOM_002893; OGM48079.1; 734 aa, +): transcription factor Orf10/11
- orf9 (ABOM_002895; OGM48077.1; 128 aa, -): hypothetical protein Orf9
- orf8 (ABOM_002896; OGM48090.1; 103 aa, +): hypothetical protein Orf8
- orf7 (ABOM_002897; OGM48075.1; 444 aa, -): ADP-ribosylglycohydrolase Orf7
- orf6 (ABOM_002898; OGM48080.1; 262 aa, +): hypothetical protein Orf6
- pdxC (ABOM_002899; OGM48141.1; 4037 aa, -): polyketide synthase-nonribosomal peptide synthetase PdxC
- pdxD (ABOM_002900; OGM48040.1; 396 aa, +): trans-acting enoylreductase PdxD
- pdxE (ABOM_002901; OGM48041.1; 809 aa, +): transcription factor PdxE
- pdxB (ABOM_002902; OGM48068.1; 502 aa, -): cytochrome P450 monooxygenase PdxB
- pdxA (ABOM_002903; OGM48044.1; 540 aa, +): cytochrome P450 monooxygenase PdxA

References: PMID 32999480, doi:10.1038/s41586-020-2743-5

The cluster makes pyridoxatin (FunBGCs FBGC00567).